Regulated entity: ENO3
Type: protein
Organism: Homo sapiens
Identifier: P13929
Protein name: Beta-enolase

Curated causal relations that act on it:
- MYOD1/SWI/SNF complex (complex: MYOD1, PBX1, SWI/SNF complex) increases the expression of ENO3 by transcriptional regulation (indirect).
  Evidence (PMID 15870273; Homo sapiens, muscle): Swi/snf enzymes are necessary for myod to activate muscle gene transcription / myod increased the expression of 94 genes and decreased that of 70 genes /these 94 genes (represented by 96 array features) were analyzed for their dependence on a functional brg1-based swi/snf complex. In the presence of dominant-negative brg1, 29 genes did not achieve full activation by myod, as determined by statistical criteria (q 0.05) and a twofold or more decrease in expression level (table 1; see also table s1 in the supplemental material)